Regulon: KglR regulon
Species: Paracoccus denitrificans PD1222
Database: RegPrecise 3
Biological process: Sugar utilization
Regulator family: LacI
Regulator locus tag: Pden_5078
Regulog: KglR - Rhodobacterales
Regulator type: Transcription factor
Regulation mode: repressor
Size: 7 genes in 1 operons
Method: comparative genomics reconstruction; positions are relative to the first gene's start codon

Regulated operons:
Operon Sma0079-Sma0081-Sma0082-Sma0083-PF00389-Pden_5084-COG3971
  Site: GATTTAGATCGTTCTAAATC at -52 (score 6.4)
  Sma0079 (Pden_5079): amino acid ABC transporter, inner membrane protein
  Sma0081 (Pden_5080): amino acid ABC transporter, inner membrane protein
  Sma0082 (Pden_5081): amino acid ABC transporter, substrate-binding protein
  Sma0083 (Pden_5082): amino acid ABC transporter, ATP-binding protein
  PF00389 (Pden_5083): D-isomer specific 2-hydroxyacid dehydrogenase, NAD-binding
  Pden_5084: sugar kinase, PfkB family
  COG3971 (Pden_5085): 2-keto-4-pentenoate hydratase
